MNXR183666: arabinogalactan endo-beta-1,4-galactanase

Reaction: a-galctotetrose (MNXM17995) = Plant-Arabinogalactans-I (MNXM744390) + H2O (WATER)
Not balanced or not checked.
Compounds:
- a-galctotetrose (MNXM17995; seedM:cpd28366)
- Plant-Arabinogalactans-I (MNXM744390; seedM:cpd37241), C39H64O33*2, charge 0, SMILES [*]O[C@@H]1O[C@H](CO)[C@H](O[C@@H]2O[C@H](CO)[C@H](O[C@@H]3O[C@H](CO)[C@H](O[C@@H]4O[C@H](CO)[C@H](O[*])[C@H](O)[C@H]4O)[C@H](O)[C@H]3O)[C@H](O[C@@H]3O[C@@H](CO[C@@H]4O[C@@H](CO[C@@H]5O[C@@H](CO)[C@H](O)[C@H]5O)[C@H](O)[C@H]4O)[C@H](O)[C@H]3O)[C@H]2O)[C@H](O)[C@H]1O
- H2O (WATER; mnx:WATER), H2O, charge 0, SMILES [H]O[H]
EC numbers: 3.2.1.89 (arabinogalactan endo-beta-1,4-galactanase)

The same reaction in each source database:
- ModelSEED rxn40784: H2O + Plant-Arabinogalactans-I = a-galctotetrose
